Candidate Homo sapiens genes, from OCR of the figure and alias matching: PDF, COL1A2, COL6A1, PDGFRB, DCN, ID1, SEC61B, SEC61A1, COL3A1, HSPA5, SPCS2, INHBA, COL4A1, COL5A3

Caption: The differences between the ECM− and ID+ fibroblast clusters are largely replicated in PDF and JDF spheroids with distinct features present in PDF fibroblasts. Changes common to both samples (left) are enriched in genes downregulated in ECM− clusters and participating in several KEGG pathways related to extracellular matrix and TGF-β signalling. Changes specific to PDF spheroids (right) include hyperactivation of genes participating in cytokine signalling in the ECM− cluster. No KEGG pathway enrichment specific to the JDF sample was observed. The Venn diagram (inset) displays a significant overlap (p < 10−6, Fisher’s exact test) of differentially expressed genes (false discovery rate FDR < 0.05, at least two-fold change in gene expression) in the comparison of the ECM− and ID+ fibroblast clusters in JDF and PDF samples.
Paper: Single-Cell RNA Sequencing Unravels Heterogeneity of the Stromal Niche in Cutaneous Melanoma Heterogeneous Spheroids. Jiří Novotný, et al. Cancers (Basel). 2020 Nov;12(11):3324. PMC7697260, F4
Pathway figure: Differences between the ECM− and ID+ fibroblast clusters are largely replicated in PDF and JDF spheroids with distinct features present in PDF fibroblasts
